Caption: Model describing crosstalk between the HSF/HSP and ROS pathways in the heat stress response. In addition to directly activating HSFs, high temperature leads to the accumulation of ROS. This, in turn, leads to a further activation of HSFs, either directly or indirectly via activation of a MAPK pathway. The HSFs bind to HSE in the promoter region of HSF, HSP, miRNA398, and ROS scavenging genes. The miRNA398-dependent down-regulation of a subset of SOD scavengers might play a role in the rapid ROS accumulation upon exposure to heat. This would support the activation of HSFs and thereby boost the induction of the heat-stress response in the short term. In the longer term, the induction and stabilization of other scavengers would start to suppress ROS levels to avoid excessive cellular damage.
Paper: Multi-Level Interactions Between Heat Shock Factors, Heat Shock Proteins, and the Redox System Regulate Acclimation to Heat. Nicky Driedonks, et al. Front Plant Sci. 2015;6:999. PMC4647109, F1
Pathway figure: Model describing crosstalk between the HSF/HSP and ROS pathways in the heat stress response
